Mir709 (MGI:MGI:3629717)
GO-CAM causal activity model. Organism: Mus musculus.

Annotated activities:
- Mir709 acts causally upstream of or within response to muscle activity [direct assay: PMID 20086200]